# neurogenic differentiation factor 6
KEGG ortholog K09080
Symbol: NEUROD6, ATOH2, MATH2

Functional classification:
- KEGG Orthology (KO) > Brite Hierarchies > Protein families: genetic information processing > Transcription factors
- Transcription factors > Eukaryotic type > Basic helix-loop-helix (bHLH) > Tal/Twist/Atonal/Hen, Atonal

Genes in model organisms:
- Homo sapiens (human): NEUROD6
- Mus musculus (house mouse): Neurod6
- Rattus norvegicus (rat): Neurod6
- Danio rerio (zebrafish): neurod6a, neurod6b

References:
- Wang X et al. The functional specificity of NeuroD is defined by a single amino acid residue (N11) in the basic domain. FEBS Lett 520:139-44 (2002) doi:10.1016/s0014-5793(02)02809-0
- Guo L et al. Cloning, chromosome localization and features of a novel human gene, MATH2. J Genet 81:13-7 (2002) doi:10.1007/BF02715865
